PfWDR genes

Organism: Plasmodium falciparum 3D7
Source: Malaria Parasite Metabolic Pathways (MPMP)

Roles in the map and the genes that fill them:
- PF3D7_0110700
- PF3D7_1329300: chromatin assembly factor 1 subunit, putative
- PF3D7_1433300: histone-binding protein rbbp7, putative,
- PF3D7_0501800: chromatin assembly factor 1 subunit a CAF1A
- PF3D7_1243800: WD repeat-containing protein 82, putative
- PF3D7_1230700: protein transport protein SEC13
- PF3D7_0214100: protein transport protein SEC31
- PF3D7_1116400: guanine nucleotide-exchange factor SEC12
- PF3D7_0606700: coatomer alpha subunit, putative
- PF3D7_0905900: coatomer subunit beta, putative
- PF3D7_1251200: coronin
- PF3D7_0704400: phosphoinositide-binding protein, putative
- PF3D7_1012900: autophagy-related protein 18
- PF3D7_0826700: receptor for activated c kinase
- PF3D7_0803300: mitogen-activated protein kinase organizer 1, putative
- PF3D7_0518600
- PF3D7_1026400
- PF3D7_1124100: beach domain-containing protein, putative
- PF3D7_1363400: polyubiquitin binding protein, putative
- PF3D7_1428400: WD and tetratricopeptide repeats protein 1, putative
- PF3D7_0802300: periodic tryptophan protein 2, putative
- PF3D7_1448000: U3 small nucleolar RNA-associated protein 12, putative
- PF3D7_1013100: U3 small nucleolar RNA-associated protein 13, putative
- PF3D7_1357700
- PF3D7_1333600: U3 small nucleolar RNA-associated protein 4, putative
- PF3D7_1226700: U3 small nucleolar RNA-interacting protein 2, putative
- PF3D7_1352200
- PF3D7_0822800: U5 small nuclear ribonucleoprotein 40 kda protein, putative
- PF3D7_1343900: U4/U6 small nuclear ribonucleoprotein PRP4, putative
- PF3D7_0818000: U4/U6.U5 small nuclear ribonucleoprotein, putative
- PF3D7_0722600: U3 small nucleolar RNA-associated protein 7, putative
- PF3D7_0801500: nucleolar protein 10, putative
- PF3D7_0526300: WD repeat-containing protein 55, putative
- PF3D7_0409200
- PF3D7_1237600: periodic tryptophan protein 1, putative
- PF3D7_1405800
- PF3D7_0630500: ribosome biogenesis protein YTM1, putative
- PF3D7_0816000: ribosome assembly protein RRB1, putative
- PF3D7_1146000: ribosome assembly protein 4, putative
- PF3D7_1241100: polyadenylation factor subunit 2, putative
- PF3D7_0620500: cleavage stimulation factor subunit 1, putative
- PF3D7_1220100: pre-mRNA-processing factor 17, putative
- PF3D7_0308600: pre-mRNA-processing factor 19, putative
- PF3D7_0302000
- PF3D7_1311200: transducin beta-like protein tbl1, putative
- PF3D7_0716800: eukaryotic translation initiation factor 3 subunit I, putative
- PF3D7_0608000
- PF3D7_0510200: peptidyl-prolyl cis-trans isomerase
- PF3D7_0922000: dynein intermediate chain, putative
- PF3D7_1020300
- PF3D7_1037800: dynein intermediate chain, putative
- PF3D7_1426300: dynein intermediate chain, putative
- PF3D7_1329100: myosin F
- PF3D7_1118800: actin-related protein 2/3 complex subunit 1, putative
- PF3D7_1315400: zinc finger (CCCH type) protein, putative
- PF3D7_1221600
- PF3D7_1209400: cytosolic iron-sulfur protein assembly protein 1, putative
- PF3D7_1467200: WD repeat-containing protein 79, putative
- PF3D7_1347000: WD repeat-containing protein 92, putative
- PF3D7_1033500: WD repeat-containing protein 70, putative
- PF3D7_0510800: WD repeat-containing protein, putative
- PF3D7_1348700: WD repeat-containing protein 16, putative
- PF3D7_1406500: WD repeat-containing protein 65, putative
- PF3D7_1121400: WD repeat-containing protein, putative
- PF3D7_1105200: WD repeat-containing protein WRAP73, putative
- PF3D7_1230500
- PF3D7_0905600: WD repeat-containing protein 66, putative
- PF3D7_1364700
- PF3D7_1443400: WD repeat-containing protein, putative
- PF3D7_1212300: WD repeat-containing protein, putative
- PF3D7_1228800: WD repeat-containing protein, putative
- PF3D7_1409000
- PF3D7_0321800: WD repeat-containing protein, putative
- PF3D7_1410300
- PF3D7_1459200: WD repeat-containing protein, putative
- PF3D7_0525500: WD repeat-containing protein, putative
- PF3D7_1104500: WD repeat-containing protein, putative
- PF3D7_1138800
- PF3D7_1029200: WD repeat-containing protein, putative
- PF3D7_1326100
- PF3D7_1004200: WD repeat-containing protein, putative
- PF3D7_1335600
- PF3D7_1004100: conserved plasmodium protein, unknown function

Category: Genetic Information Processing > Translation
